Curated chemical-gene interactions, Comparative Toxicogenomics Database
Organism: Mus musculus

Interactions in context:
- [[NR1H4 protein co-treated with Dietary Fats] results in increased susceptibility to caffeic acid phenethyl ester] which results in increased abundance of the compound (PMID 28223344)

Effects on cell and tissue processes:
- [decabromodiphenyl ethane affects fumarate metabolic process] which results in decreased abundance of the compound, in Liver (PMID 35817173)
- [N-Methyl-3,4-methylenedioxyamphetamine affects fumarate metabolic process] which results in decreased abundance of the compound, in Hepatocytes, Cells, Cultured (PMID 30255327)

Compound: Fumarates (MeSH D005650)
